Caption: Ras/MAPK signaling. Upon growth factor stimulation, the adaptor protein, Grb2, binds to specific phospho-tyrosine residues on activated receptors via its SH2 domain. Grb2 also binds to SOS and activates it at the plasma membrane, which then catalyzes the removal of GDP. Ras then rapidly binds GTP and adopts an active conformation. Activated Ras recruits Raf to the membrane leading to Raf kinase activation and resulting in phosphorylation and activation of MEK. Activated MEK, in turn phosphorylates ERK, so that it can subsequently activate its nuclear and non-nuclear substrates.
Paper: Signals Controlling Un-Differentiated States in Embryonic Stem and Cancer Cells: Role of the Phosphatidylinositol 3′ Kinase Pathway. Daniel Voskas, et al. J Cell Physiol. 2014 Oct;229(10):1312-1322. PMC4258093, Fig 4
Pathway figure: Ras/MAPK signaling
